Homoharringtonine
Rattus norvegicus, Comparative Toxicogenomics Database, MeSH D000077863

Effects on cell and tissue processes:
- Homoharringtonine results in increased positive regulation of cell death, in Pituitary Gland, Cell Line, Tumor (PMID 31566444)
